EC 3.5.2.2: dihydropyrimidinase (BRENDA) (part 5 of 6)
Reaction: 5,6-dihydrouracil + H2O = 3-ureidopropanoate

Schnackerz, K.D.; Dobritzsch, D. Amidohydrolases of the reductive pyrimidine catabolic pathway: Purification, characterization, structure, reaction mechanisms and enzyme deficiency (2008), Biochim. Biophys. Acta, 1784, 431-444.
Organisms: Bos taurus, Dictyostelium discoideum, Homo sapiens, Lachancea kluyveri, Rattus norvegicus
Substrates and products: 5,6-dihydrothymine + H2O -> ? [Homo sapiens, Rattus norvegicus, Bos taurus, Dictyostelium discoideum, Lachancea kluyveri]; 5,6-dihydrouracil + H2O -> 3-ureidopropionate [Homo sapiens, Rattus norvegicus, Bos taurus, Dictyostelium discoideum, Lachancea kluyveri]; does not hydrolyze hydantoins [Dictyostelium discoideum, Lachancea kluyveri]
Metals and ions: Zn2+ (zinc-metalloenzyme) [Homo sapiens, Rattus norvegicus, Bos taurus, Dictyostelium discoideum, Lachancea kluyveri]
Source tissue: liver [Rattus norvegicus, Bos taurus, Dictyostelium discoideum, Lachancea kluyveri]
Variants: R412M (inactive) [Homo sapiens]; W360R (inactive) [Homo sapiens]
Subunits: homotetramer [Homo sapiens, Rattus norvegicus, Bos taurus, Dictyostelium discoideum, Lachancea kluyveri]
Names used: DHPase [Homo sapiens, Rattus norvegicus, Bos taurus, Dictyostelium discoideum, Lachancea kluyveri]; dihydropyrimidine amidohydrolase [Homo sapiens, Rattus norvegicus, Bos taurus, Dictyostelium discoideum, Lachancea kluyveri]

Niu, L.; Zhang, X.; Shi, Y.; Yuan, J. Subunit dissociation and stability alteration of D-hydantoinase deleted at the terminal amino acid residue (2007), Biotechnol. Lett., 29, 303-308.
Organisms: Pseudomonas putida, Pseudomonas putida YZ-26
Protein: Q6TTR0 (YZ-26) [Pseudomonas putida, Pseudomonas putida YZ-26]
Substrates and products: hydantoin + H2O -> N-carbamoylglycine [Pseudomonas putida, Pseudomonas putida YZ-26]
Specific activity: 0.9 µmol/min/mg (crude extract) [Pseudomonas putida]; 3.1 µmol/min/mg (after 3.4fold purification) [Pseudomonas putida]
Variants: HYDc1 with the C-terminal Arg deletion retains 43% activity, while HYDn1 with the N-terminal Ser deletion has no activity using DL-hydantoin as substrate [Pseudomonas putida]
Subunits: dimer (2 * 54000, SDS-PAGE) [Pseudomonas putida]
Molecular weight: 54000 Da (2 * 54000, SDS-PAGE) [Pseudomonas putida]; 108000 Da (SDS-PAGE) [Pseudomonas putida]
pH stability: 7-10 [Pseudomonas putida]
Cloning: expressed in Escherichia coli BL21 (DE3) cells [Pseudomonas putida]
Purification: ammonium sulfate precipitation, phenyl-Sepharose column chromatography, and Sephacryl S-200 gel filtration [Pseudomonas putida]
Names used: D-hydantoinase [Pseudomonas putida]; HYD [Pseudomonas putida]

Bulawayo, B.T.; Dorrington, R.A.; Burton, S.G. Enhanced operational parameters for amino acid production using hydantoin-hydrolysing enzymes of Pseudomonas putida strain RUKM3s immobilised in Eupergit C (2007), Enzyme Microb. Technol., 40, 533-539.
Organisms: Pseudomonas putida, Pseudomonas putida RUKM3s
pH optimum: 9-10 (immobilised enzyme) [Pseudomonas putida]
Temperature optimum: 40 °C (immobilised enzyme) [Pseudomonas putida]
Stability: after immobilisation on Eupergit C, the hydantoinase activity is retained at 86% of the unimmobilised level and 15% of this activity is retained even after 4 weeks, as compared with the unimmobilised hydantoinase activity which is completely lost after 2 weeks [Pseudomonas putida]
Names used: hydantoinase [Pseudomonas putida]

Kirchmann, S.; van Zyl, P.; Brady, D.; Abrahams, N.; Rech, S.; Dorrington, R.; Burton, S. A dual phase fermentation protocol for the production of hydantoinase and carbamoylase by the wild type Pseudomonas putida RU-KM3 (2007), Enzyme Microb. Technol., 41, 539-545.
Organisms: Pseudomonas putida, Pseudomonas putida RU-KM3
Substrates and products: hydantoin + H2O -> N-carbamoylglycine [Pseudomonas putida, Pseudomonas putida RU-KM3]
Inhibitors (-): the use of high sugar to nitrogen ratios in the growth medium results in the formation of extracellular polymers, low biomass, and low enzyme activity [Pseudomonas putida]
Names used: hydantoinase [Pseudomonas putida]

Annamalai, M.; Doble, M. Modeling of D-hydantionase production by Agrobacterium radiobacter in a batch system (2007), J. Appl. Sci., 7, 2051-2056.
Organisms: Agrobacterium tumefaciens, Agrobacterium tumefaciens NRRL B-11291
Substrates and products: hydantoin + H2O -> N-carbamoyl glycine [Agrobacterium tumefaciens, Agrobacterium tumefaciens NRRL B-11291]
Source tissue: culture condition:glucose-grown cell [Agrobacterium tumefaciens]; culture condition:glycerol-grown cell [Agrobacterium tumefaciens]; culture condition:maltose-grown cell [Agrobacterium tumefaciens]
Names used: D-hydantionase [Agrobacterium tumefaciens]

Andujar-Sanchez, M.; Las Heras-Vazquez, F.J.; Clemente-Jimenez, J.M.; Martinez-Rodriguez, S.; Camara-Artigas, A.; Rodriguez-Vico, F.; Jara-Perez, V. Enzymatic activity assay of D-hydantoinase by isothermal titration calorimetry. Determination of the thermodynamic activation parameters for the hydrolysis of several substrates (2006), J. Biochem. Biophys. Methods, 67, 57-66.
Organisms: Agrobacterium tumefaciens, Agrobacterium tumefaciens BQL9
Substrates and products: D-5-ethylhydantoin + H2O <=> ? [Agrobacterium tumefaciens, Agrobacterium tumefaciens BQL9]; D-5-methylthioethylhydantoin + H2O <=> ? [Agrobacterium tumefaciens, Agrobacterium tumefaciens BQL9]; L-5-ethylhydantoin + H2O <=> ? [Agrobacterium tumefaciens, Agrobacterium tumefaciens BQL9]; L-5-methylthioethylhydantoin + H2O <=> ? [Agrobacterium tumefaciens, Agrobacterium tumefaciens BQL9]
KM: 0.1 mM for L-5-ethylhydantoin (at 20°C) [Agrobacterium tumefaciens]; 0.23 mM for L-5-ethylhydantoin (at 25°C) [Agrobacterium tumefaciens]; 0.4 mM for D-5-methylthioethylhydantoin (at 20°C) [Agrobacterium tumefaciens]; 0.4 mM for L-5-methylthioethylhydantoin (at 20°C) [Agrobacterium tumefaciens]; 0.43 mM for L-5-ethylhydantoin (at 30°C) [Agrobacterium tumefaciens]; 0.9 mM for L-5-methylthioethylhydantoin (at 25°C) [Agrobacterium tumefaciens]; 1.2 mM for L-5-methylthioethylhydantoin (at 30°C) [Agrobacterium tumefaciens]; 1.4 mM for D-5-methylthioethylhydantoin (at 25°C) [Agrobacterium tumefaciens]; 2.5 mM for D-5-methylthioethylhydantoin (at 30°C) [Agrobacterium tumefaciens]; 2.6 mM for L-5-methylthioethylhydantoin (at 35°C) [Agrobacterium tumefaciens]; 2.6 mM for L-5-ethylhydantoin (at 35°C) [Agrobacterium tumefaciens]; 3.4 mM for D-5-ethylhydantoin (at 20°C) [Agrobacterium tumefaciens]; 3.7 mM for L-5-ethylhydantoin (at 40°C) [Agrobacterium tumefaciens]; 4.7 mM for L-5-methylthioethylhydantoin (at 40°C) [Agrobacterium tumefaciens]; 5.1 mM for D-5-ethylhydantoin (at 25°C) [Agrobacterium tumefaciens]; 5.5 mM for D-5-methylthioethylhydantoin (at 35°C) [Agrobacterium tumefaciens]; 7 mM for D-5-methylthioethylhydantoin (at 40°C) [Agrobacterium tumefaciens]; 7.9 mM for D-5-ethylhydantoin (at 30°C) [Agrobacterium tumefaciens]; 8.2 mM for D-5-ethylhydantoin (at 35°C) [Agrobacterium tumefaciens]; 11.6 mM for D-5-ethylhydantoin (at 40°C) [Agrobacterium tumefaciens]
kcat: 0.0055 s-1 for L-5-ethylhydantoin (at 20°C) [Agrobacterium tumefaciens]; 0.02 s-1 for L-5-ethylhydantoin (at 25°C) [Agrobacterium tumefaciens]; 0.061 s-1 for L-5-ethylhydantoin (at 30°C) [Agrobacterium tumefaciens]; 0.22 s-1 for L-5-ethylhydantoin (at 35°C) [Agrobacterium tumefaciens]; 0.44 s-1 for L-5-ethylhydantoin (at 40°C) [Agrobacterium tumefaciens]; 0.6 s-1 for L-5-methylthioethylhydantoin (at 20°C) [Agrobacterium tumefaciens]; 1 s-1 for L-5-methylthioethylhydantoin (at 25°C) [Agrobacterium tumefaciens]; 3.9 s-1 for L-5-methylthioethylhydantoin (at 30°C) [Agrobacterium tumefaciens]; 4.9 s-1 for D-5-methylthioethylhydantoin (at 20°C) [Agrobacterium tumefaciens]; 6.4 s-1 for D-5-methylthioethylhydantoin (at 25°C) [Agrobacterium tumefaciens]; 7.7 s-1 for L-5-methylthioethylhydantoin (at 35°C) [Agrobacterium tumefaciens]; 11.4 s-1 for L-5-methylthioethylhydantoin (at 40°C) [Agrobacterium tumefaciens]; 12.6 s-1 for D-5-methylthioethylhydantoin (at 30°C) [Agrobacterium tumefaciens]; 16.6 s-1 for D-5-ethylhydantoin (at 20°C) [Agrobacterium tumefaciens]; 20.5 s-1 for D-5-ethylhydantoin (at 25°C) [Agrobacterium tumefaciens]; 24.9 s-1 for D-5-ethylhydantoin (at 30°C) [Agrobacterium tumefaciens]; 26 s-1 for D-5-methylthioethylhydantoin (at 35°C) [Agrobacterium tumefaciens]; 27.3 s-1 for D-5-ethylhydantoin (at 35°C) [Agrobacterium tumefaciens]; 37.3 s-1 for D-5-ethylhydantoin (at 40°C) [Agrobacterium tumefaciens]; 92.6 s-1 for D-5-methylthioethylhydantoin (at 40°C) [Agrobacterium tumefaciens]
Cloning: expressed in Escherichia coli [Agrobacterium tumefaciens]
Purification: TALON metal affinity resin column chromatography [Agrobacterium tumefaciens]
Names used: D-hydantoinase [Agrobacterium tumefaciens]

Kao, C.H.; Lo, H.H.; Hsu, S.K.; Hsu, W.H. A novel hydantoinase process using recombinant Escherichia coli cells with dihydropyrimidinase and L-N-carbamoylase activities as biocatalyst for the production of L-homophenylalanine (2008), J. Biotechnol., 134, 231-239.
Organisms: Brevibacillus agri, Brevibacillus agri NCHU1002
Substrates and products: DL-5-(2-methylthioethyl)-hydantoin + H2O -> N-carbamoyl-D-methionine (the enzyme exhibits strict D-enantioselectivity for DL-5-(2-methylthioethyl)-hydantoin) [Brevibacillus agri, Brevibacillus agri NCHU1002]; DL-homophenylalanylhydantoin + H2O -> ? (the enzyme exhibits non-enantiospecificity for DL-homophenylalanylhydantoin) [Brevibacillus agri, Brevibacillus agri NCHU1002]; DL-p-hydroxyphenylhydantoin + H2O -> N-carbamoyl-D-hydroxyphenylglycine (the enzyme exhibits strict D-enantioselectivity for DL-p-hydroxyphenylhydantoin) [Brevibacillus agri, Brevibacillus agri NCHU1002]
Metals and ions: Mn2+ (the hydrolytic activity of PydB is enhanced notably by 0.5 mM Mn2+, about an 8fold increase in the enzymatic activity is observed in the presence of 0.05-5 mM Mn2+) [Brevibacillus agri]; other divalent metal ions except Mn2+ and Zn2+ do not have significant effect on the enzyme activity [Brevibacillus agri]
Inhibitors (-): Zn2+ (a loss of 50% activity is observed in the presence of Zn2+) [Brevibacillus agri]
pH optimum: 8 (in 50mM Tris-HCl buffer) [Brevibacillus agri]
pH range: 6-9.5 (in 50mM Tris-HCl buffer) [Brevibacillus agri]
Temperature optimum: 60 °C [Brevibacillus agri]
pH stability: 5.5 (the enzyme activity is completely lost below pH 5.5) [Brevibacillus agri]
Thermal stability: 50-90 °C (the enzyme is completely thermostable at 50°C for 20 days, and 50% of its initial activity remains after 36 days of incubation. After that, enzymatic activity gradually decreases to 4.4% after 65 days. Less than 15% maximum activity is observed at 90°C for 10 min.) [Brevibacillus agri]
Cloning: expressed in Escherichia coli strain JM109, the expression level of dihydropyrimidinase in the recombinant Escherichia coli cells is estimated to be about 20% of the respective total soluble proteins [Brevibacillus agri]
Purification: Ni-NTA column chromatography [Brevibacillus agri]
Names used: PydB [Brevibacillus agri]

Tewari, Y.B.; Kishore, N.; Lang, B.E.; Goldberg, R.N. Thermodynamics of reactions catalyzed by D-hydantoinase and N-carbamoyl-D-amino acid hydrolase (2007), J. Chem. Thermodyn., 39, 717-728.
Organisms: Pseudomonas putida
Substrates and products: 5,6-dihydrothymine + H2O -> ?; 5,6-dihydrouracil + H2O -> 3-ureidopropionate; 5-(4-hydroxyphenyl)hydantoin + H2O -> 5-(4-hydroxyphenyl)-D-carbamoylate; 5-phenylhydantoin + 2 H2O -> D-phenylglycine + CO2 + NH3; 5-phenylhydantoin + H2O -> 5-phenyl D-carbamoylate; hydantoin + H2O -> ureidoacetic acid
Names used: D-hydantoinase

Duerr, R.; Vielhauer, O.; Burton, S.G.; Cowan, D.A.; Punal, A.; Brandao, P.F.; Bull, A.T.; Syldatk, C. Distribution of hydantoinase activity in bacterial isolates from geographically distinct environmental sources (2006), J. Mol. Catal. B, 39, 160-165.
Organisms: Acinetobacter sp., Arthrobacter sp., Bacillus sp. (in: Bacteria), Burkholderia sp., Delftia tsuruhatensis, Enterobacter sp., Flavobacterium sp., Ochrobactrum sp., Pseudomonas sp., Staphylococcus sp., Stenotrophomonas sp.
Substrates and products: 5,6-dihydrouracil + H2O -> 3-ureidopropionate [Pseudomonas sp., Bacillus sp. (in: Bacteria), Arthrobacter sp., Staphylococcus sp., Acinetobacter sp., Enterobacter sp., Flavobacterium sp., Burkholderia sp., Ochrobactrum sp., Delftia tsuruhatensis, Stenotrophomonas sp.]; D-benzylhydantoin + H2O -> D-N-carbamoylphenylalanine [Pseudomonas sp., Bacillus sp. (in: Bacteria), Arthrobacter sp., Staphylococcus sp., Acinetobacter sp., Enterobacter sp., Flavobacterium sp., Burkholderia sp., Ochrobactrum sp., Delftia tsuruhatensis, Stenotrophomonas sp.]
Names used: hydantoinase [Pseudomonas sp., Bacillus sp. (in: Bacteria), Arthrobacter sp., Staphylococcus sp., Acinetobacter sp., Enterobacter sp., Flavobacterium sp., Burkholderia sp., Ochrobactrum sp., Delftia tsuruhatensis, Stenotrophomonas sp.]

Jia, H.; Ni, F.; Chen, M.; Zhou, H.; Wei, P.; Ouyang, P. The immobilization of D-hydantoinase and characterization under classic condition and microwave irradiation (2006), J. Mol. Catal. B, 43, 74-79.
Organisms: Burkholderia cepacia, Burkholderia cepacia JS-02
Substrates and products: D,L-benzylhydantoin + H2O -> ? [Burkholderia cepacia, Burkholderia cepacia JS-02]
KM: 14.98 mM for D,L-benzylhydantoin (free enzyme, at pH 8.5 and 45°C) [Burkholderia cepacia]; 27.03 mM for D,L-benzylhydantoin (immobilized enzyme, at pH 8.5 and 45°C) [Burkholderia cepacia]
pH optimum: 8.5 (free enzyme) [Burkholderia cepacia]; 9 (immobilized enzyme) [Burkholderia cepacia]
Temperature optimum: 38 °C (free enzyme) [Burkholderia cepacia]; 45 °C (immobilized enzyme) [Burkholderia cepacia]
Thermal stability: 5-25 °C (the relative activity of immobilized D-hydantoinase is dramatically enhanced when the temperature increased from 5 to 25°C) [Burkholderia cepacia]; 60 °C (at 60°C, the immobilized D-hydantoinase remains 90% activity at least, but the immobilized enzyme form decreases sharply to 65% of the activity) [Burkholderia cepacia]
Stability: reactions catalyzed by both free and immobilized D-hydantoinase are accelerated under microwave irradiation [Burkholderia cepacia]; the half-time of the immobilized D-hydantoinase (onto polystyrene anion exchange resin via glutaraldehyde) is 11 days [Burkholderia cepacia]
Storage: 4°C, onto polystyrene anion exchange resin via glutaraldehyde-immobilized D-hydantoinase, 100 days, nearly 90% of activity is reserved [Burkholderia cepacia]
Purification: Phenyl Sepharose Fast Flow column chromatography [Burkholderia cepacia]
Names used: D-hydantoinase [Burkholderia cepacia]

van Kuilenburg, A.B.; Meijer, J.; Dobritzsch, D.; Meinsma, R.; Duran, M.; Lohkamp, B.; Zoetekouw, L.; Abeling, N.G.; van Tinteren, H.L.; Bosch, A.M. Clinical, biochemical and genetic findings in two siblings with a dihydropyrimidinase deficiency (2007), Mol. Genet. Metab., 91, 157-164.
Organisms: Homo sapiens
Substrates and products: 5,6-dihydrothymine + H2O -> N-carbamyl-beta-aminoisobutyrate; 5,6-dihydrouracil + H2O -> N-carbamyl-beta-alanine
Variants: R412M (inactive enzyme, missense mutation causing dihydropyrimidase deficiency); W360R (inactive enzyme, missense mutation causing dihydropyrimidase deficiency)
Cloning: expressed in Escherichia coli
Names used: DHP

van Kuilenburg, A.B.; van Lenthe, H.; van Gennip, A.H. Activity of pyrimidine degradation enzymes in normal tissues (2006), Nucleosides Nucleotides Nucleic Acids, 25, 1211-1214.
Organisms: Homo sapiens
Substrates and products: 5,6-dihydrouracil + H2O -> N-carbamoyl-beta-alanine
Source tissue: adrenal gland; bronchus; cerebellum; duodenum; kidney (high activity); liver (high activity); lung; no detectable activity in thyroid gland, muscle, testis, brain cortex, brain gray matter and white matter; pancreas; prostate; spleen
Names used: DHP

Thomas, H.R.; Ezzeldin, H.H.; Guarcello, V.; Mattison, L.K.; Fridley, B.L.; Diasio, R.B. Genetic regulation of beta-ureidopropionase and its possible implication in altered uracil catabolism (2008), Pharmacogenet. Genomics, 18, 25-35.
Organisms: Homo sapiens
Source tissue: blood
Names used: dihydropyrimidine dehydrogenase

Chiang, C.J.; Chen, H.C.; Chao, Y.P.; Tzen, J.T. One-step purification of insoluble hydantoinase overproduced in Escherichia coli (2007), Protein Expr. Purif., 52, 14-18.
Organisms: Agrobacterium tumefaciens, Agrobacterium tumefaciens NRRL B-11291
Substrates and products: DL-hydroxyphenylhydantoin + H2O -> ? [Agrobacterium tumefaciens, Agrobacterium tumefaciens NRRL B-11291]
Specific activity: 0.3 µmol/min/mg (crude extract, at 25°C and pH 7.5) [Agrobacterium tumefaciens]; 103.6 µmol/min/mg (after 334fold purification, at 25°C and pH 7.5) [Agrobacterium tumefaciens]
Molecular weight: 54000 Da (SDS-PAGE) [Agrobacterium tumefaciens]
pH optimum: 7.5 [Agrobacterium tumefaciens]
Temperature optimum: 25 °C [Agrobacterium tumefaciens]
Cloning: expressed in Escherichia coli BL21 cells in insoluble form [Agrobacterium tumefaciens]
Purification: using artificial oil bodies [Agrobacterium tumefaciens]
Renaturation: artificial oil bodies are treated with 0.04 mM of 1,4-dithiothreitol for 16 h and centrifugation is then applied to segregate the oil and aqueous phase containing the refolded enzymes [Agrobacterium tumefaciens]
Names used: HDT [Agrobacterium tumefaciens]

Shi, Y.; Niu, L.; Feng, X.; Yuan, J. Purification, enzymatic properties of a recombinant D-hydantoinase and its dissociation by zinc ion (2006), World J. Microbiol. Biotechnol., 22, 675-680.
Organisms: Pseudomonas putida, Pseudomonas putida YZ-26
Protein: Q6TTR0 [Pseudomonas putida, Pseudomonas putida YZ-26]
Substrates and products: 5,6-dihydrouracil + H2O -> N-carbamoyl-beta-alanine [Pseudomonas putida, Pseudomonas putida YZ-26]; DL-5-phenylhydantoin + H2O -> N-carbamoyl-D-phenylglycine [Pseudomonas putida, Pseudomonas putida YZ-26]; DL-p-hydroxyphenylhydantoin + H2O -> N-carbamoyl-D-hydroxyphenylglycine [Pseudomonas putida, Pseudomonas putida YZ-26]; hydantoin + H2O -> N-carbamoylglycine [Pseudomonas putida, Pseudomonas putida YZ-26]; no activity towards uracil and succinimide [Pseudomonas putida, Pseudomonas putida YZ-26]
Metals and ions: Co2+ (79% increase of activity at 1 mM) [Pseudomonas putida]; Mg2+ (20% increase of activity at 1 mM) [Pseudomonas putida]; Mn2+ (74% increase of activity at 1 mM) [Pseudomonas putida]; Ni2+ (54% increase of activity at 1 mM) [Pseudomonas putida]
Inhibitors (-): Ca2+ (97% residual activity at 1 mM) [Pseudomonas putida]; Cd2+ (44% residual activity at 1 mM) [Pseudomonas putida]; Cu2+ (0.4% residual activity at 1 mM) [Pseudomonas putida]; Zn2+ (68% residual activity at 1 mM, the dissociation of purified enzyme into its subunits occurrs in the presence of 1 mM Zn2+) [Pseudomonas putida]
Specific activity: 10.65 µmol/min/mg (after 3.4fold purification, using DL-5-phenylhydantoin as a substrate, in 50 mM Tris-HCl buffer, pH 8.0) [Pseudomonas putida]; 11.84 µmol/min/mg (after 3.4fold purification, using DL-p-hydroxyphenylhydantoin as a substrate, in 50 mM Tris-HCl buffer, pH 8.0) [Pseudomonas putida]; 14.3 µmol/min/mg (crude extract, using DL-hydantoin as a substrate, in 50 mM Tris-HCl buffer, pH 8.0) [Pseudomonas putida]; 48.5 µmol/min/mg (after 3.4fold purification, using DL-hydantoin as a substrate, in 50 mM Tris-HCl buffer, pH 8.0) [Pseudomonas putida]; 600.8 µmol/min/mg (after 3.4fold purification, using 5,6-dihydrouracil as a substrate, in 50 mM Tris-HCl buffer, pH 8.0) [Pseudomonas putida]
Subunits: homodimer (2 * 52000, SDS-PAGE) [Pseudomonas putida]
Molecular weight: 52000 Da (2 * 52000, SDS-PAGE) [Pseudomonas putida]; 103000 Da (SDS-PAGE) [Pseudomonas putida]
pH optimum: 9.5 [Pseudomonas putida]
Temperature optimum: 45 °C [Pseudomonas putida]
pH stability: 6-12 (the enzymatic activity is completely lost under pH 6.0, it maintains nearly 60% activity at a pH above 12) [Pseudomonas putida]
Thermal stability: 50-55 °C (only stable at a temperature below 50°C, activity is rapidly lost over 55°C) [Pseudomonas putida]
Cloning: expressed in Escherichia coli strain pE-HDT/BL21 [Pseudomonas putida]
Purification: ammonium sulfate fractionation, phenyl-Sepharose column chromatography, and Sephacryl S-200 gel filtration [Pseudomonas putida]
Names used: D-hydantoinase [Pseudomonas putida]

Martinez-Rodriguez, S.; Encinar, J.A.; Hurtado-Gomez, E.; Prieto, J.; Clemente-Jimenez, J.M.; Las Heras-Vazquez, F.J.; Rodriguez-Vico, F.; Neira, J.L. Metal-triggered changes in the stability and secondary structure of a tetrameric dihydropyrimidinase: a biophysical characterization (2009), Biophys. Chem., 139, 42-52.
Organisms: Sinorhizobium meliloti
Substrates and products: 5,6-dihydrothymine + H2O <=> N-carbamyl-beta-aminoisobutyrate; 5,6-dihydrouracil + H2O <=> 3-ureidopropionate
Metals and ions: Zn2+ (the presence of Zn2+ does not only increase the percentage of secondary structure, but also the thermal and chemical stability of SmelDhp)
Subunits: tetramer (in the absence of Zn2+, the protein acquires a tetrameric functional structure at pH 6.0, which is stable up to pH 9)
pH stability: 6-9 (in the absence of Zn2+, the protein acquires a tetrameric functional structure at pH 6.0, which is stable up to pH 9)
Stability: the presence of Zn2+ does not only increase the percentage of secondary structure, but also the thermal and chemical stability of Dhp
Crystal structure: in the absence and in the presence of zinc, hanging drop vapour diffusion method

Zrenner, R.; Riegler, H.; Marquard, C.R.; Lange, P.R.; Geserick, C.; Bartosz, C.E.; Chen, C.T.; Slocum, R.D. A functional analysis of the pyrimidine catabolic pathway in Arabidopsis (2009), New Phytol., 183, 117-132.
Organisms: Arabidopsis thaliana
Substrates and products: 5,6-dihydrouracil + H2O -> N-carbamoyl-beta-alanine
Localisation: secretory granule
Source tissue: mesophyll; seedling
Names used: DHPase; PYD2

Jiwaji, M.; Dorrington, R.A. Regulation of hydantoin-hydrolyzing enzyme expression in Agrobacterium tumefaciens strain RU-AE01 (2009), Appl. Microbiol. Biotechnol., 84, 1169-1179.
Organisms: Agrobacterium tumefaciens
Protein: strain RU-AE01
Expression: down-regulated (significant reduction in both hydantoinase and N-carbamoylase activities in cells grown in medium containing the repressive nitrogen source 0.5% casamino acids as compared with the non-repressive nitrogen source 0.02% casamino acids); hydantoinase and N-carbamoylase activities are regulated by the growth phase of the cell, the presence or absence of hydantoin, and these regulatory pathways act at both the transcriptional and post-transcriptional levels. hyuH transcription is not sensitive to nitrogen catabolite repression in strain RU-AE01; up-regulated (hydantoinase and N-carbamoylase activity are induced approximately 3fold in cells grown in medium with hydantoin as compared with 0.02% casamino acids as a nitrogen source. A 2fold increase in hydantoinase gene hyuH transcriptional activity is observed in medium containing hydantoin as compared with cells grown in minimal medium)

Zhang, X.; Yuan, J.; Niu, L.; Liang, A. Quantitative analysis and functional evaluation of zinc ion in the D-hydantoinase from Pseudomonas putida YZ-26 (2010), Biometals, 23, 71-81.
Organisms: Pseudomonas putida
Metals and ions: Zinc in vitro preparation of apo-HDT, i.e. metal-removed HDT, and Zn2+-HDT, i.e. Zn2+-added HDT. The Zn2+-HDT and re-HDT contain 2.17 and 0.95 mol Zn2+ per mol subunit, respectively, and have comparable enzymatic activities. In contrast, the apo-HDT only retains 0.04 mol Zn2+ per mol subunit with less than 10% activity, compared with the re-HDT. When the apo-HDT is reconstituted with ZnCl2, the enzymatic activity recovery is about 75%. Data suggest that the re-HDT may have two Zn2+-binding sites, one is an intrinsic or tight-binding site, zinc-alpha, essential for its activity and the other is a vacant or loose-binding site, zinc-beta, possibly non-essential for the activity
Cloning: expression in Escherichia coli
Renaturation: when the apo-HDT depleted of zinc is reconstituted with ZnCl2, the enzymatic activity recovery is about 75%
Organism: strain YZ-26

Lee, S.; Chang, Y.; Shin, D.; Han, J.; Seo, M.; Fazelinia, H.; Maranas, C.; Kim, H. Designing the substrate specificity of D-hydantoinase using a rational approach (2009), Enzyme Microb. Technol., 44, 170-175.
Organisms: Geobacillus stearothermophilus
Protein: Q45515
Substrates and products: DL-p-hydroxyphenylhydantoin + H2O -> N-carbamoyl-D-hydroxyphenylglycine; hydantoin + H2O -> hydantoic acid
KM: 2.9 mM for DL-p-hydroxyphenylhydantoin (mutant M63I/F159S, pH 8.0, 37°C); 4.9 mM for DL-p-hydroxyphenylhydantoin (wild-type, pH 8.0, 37°C); 5.1 mM for DL-p-hydroxyphenylhydantoin (mutant M63H/F159N, pH 8.0, 37°C); 78 mM for hydantoin (wild-type, pH 8.0, 37°C); 382 mM for hydantoin (mutant M63I/F159S, pH 8.0, 37°C); 416 mM for hydantoin (mutant M63H/F159N, pH 8.0, 37°C)
kcat: 8 s-1 for hydantoin (mutant M63I/F159S, pH 8.0, 37°C); 18 s-1 for DL-p-hydroxyphenylhydantoin (wild-type, pH 8.0, 37°C); 57 s-1 for hydantoin (mutant M63H/F159N, pH 8.0, 37°C); 59 s-1 for hydantoin (wild-type, pH 8.0, 37°C); 59 s-1 for DL-p-hydroxyphenylhydantoin (mutant M63I/F159S, pH 8.0, 37°C); 62 s-1 for DL-p-hydroxyphenylhydantoin (mutant M63H/F159N, pH 8.0, 37°C)
kcat/KM: 0.022 mM-1 s-1 for hydantoin (mutant M63I/F159S, pH 8.0, 37°C); 0.137 mM-1 s-1 for hydantoin (mutant M63H/F159N, pH 8.0, 37°C); 0.763 mM-1 s-1 for hydantoin (wild-type, pH 8.0, 37°C); 3.63 mM-1 s-1 for DL-p-hydroxyphenylhydantoin (wild-type, pH 8.0, 37°C); 12.17 mM-1 s-1 for DL-p-hydroxyphenylhydantoin (mutant M63H/F159N, pH 8.0, 37°C); 20.95 mM-1 s-1 for DL-p-hydroxyphenylhydantoin (mutant M63I/F159S, pH 8.0, 37°C)
Variants: F159S (400% of wild-type activity); M63A (120% of wild-type activity); M63A/F159S (411% of wild-type activity); M63H/F159N (450% of wild-type activity); M63H/F159R (168% of wild-type activity); M63H/F159S (353% of wild-type activity); M63I (108% of wild-type activity); M63I/F159A (374% of wild-type activity); M63I/F159S (540% of wild-type activity); M63I/F159T (411% of wild-type activity); M63Q/F159N (213% of wild-type activity)

Cai, Y.; Trodler, P.; Jiang, S.; Zhang, W.; Wu, Y.; Lu, Y.; Yang, S.; Jiang, W. Isolation and molecular characterization of a novel D-hydantoinase from Jannaschia sp. CCS1 (2009), FEBS J., 276, 3575-3588.
Organisms: Jannaschia sp. CCS1
Protein: Q28SA7
Substrates and products: 5,6-dihydrouracil + H2O -> 3-ureidopropionate; dimethylhydantoin + H2O -> ? (1.4% of the activity with dihydrouracil); DL-5-phenylhydantoin + H2O -> N-carbamoyl-D-phenylglycine (45% of the activity with dihydrouracil); DL-p-hydroxyphenylhydantoin + H2O -> N-carbamoyl-D-p-hydroxyphenylglycine (7.2% of the activity with dihydrouracil); hydantoin + H2O -> hydantoic acid (18.7% of the activity with dihydrouracil); no substrate: diphenylhydantoin, 5-(hydroxymethyl)uracil, benzylhydantoin, isopropylhydantoin
KM: 18 mM for DL-p-hydroxyphenylhydantoin (pH 8.0, 40°C)
kcat: 4.6 s-1 for DL-p-hydroxyphenylhydantoin (pH 8.0, 40°C)
kcat/KM: 0.25 mM-1 s-1 for DL-p-hydroxyphenylhydantoin (pH 8.0, 40°C)
Specific activity: 8.2 µmol/min/mg (40°C, pH 8.0)
Variants: F150C (about 5% of wild-type activity); F150D (about 5% of wild-type activity); F150E (about 5% of wild-type activity); F150G (about 8% of wild-type activity); F150H (about 5% of wild-type activity); F150I (about 10% of wild-type activity); F150K (about 5% of wild-type activity); F150L (about 10% of wild-type activity); F150M (about 15% of wild-type activity); F150N (about 5% of wild-type activity); F150P (about 5% of wild-type activity); F150Q (about 5% of wild-type activity); F150R (about 5% of wild-type activity); F150S (about 5% of wild-type activity); F150T (about 5% of wild-type activity); F150V (about 5% of wild-type activity); F150W (about 5% of wild-type activity); F150Y (about 18% of wild-type activity); F63C (about 75% of wild-type activity); F63D (about 15% of wild-type activity); F63E (about 10% of wild-type activity); F63G (about 50% of wild-type activity); F63H (about 115% of wild-type activity); F63I (about 80% of wild-type activity); F63K (about 35% of wild-type activity); F63L (about 105% of wild-type activity); F63M (about 95% of wild-type activity); F63N (about 110% of wild-type activity); F63P (about 10% of wild-type activity); F63Q (about 25% of wild-type activity); F63R (about 30% of wild-type activity); F63S (about 75% of wild-type activity); F63T (about 70% of wild-type activity); F63V (about 70% of wild-type activity); F63W (about 95% of wild-type activity); F63Y (about 125% of wild-type activity); L157A (33.6% of wild-type activity); L157D (11% of wild-type activity); L157I (94.0% of wild-type activity); L157V (98.3% of wild-type activity); L92C (about 25% of wild-type activity); L92D (about 10% of wild-type activity); L92E (about 10% of wild-type activity); L92F (about 95% of wild-type activity); L92G (about 10% of wild-type activity); L92H (about 15% of wild-type activity); L92I (about 120% of wild-type activity); L92K (about 20% of wild-type activity); L92M (about 115% of wild-type activity); L92N (about 10% of wild-type activity); L92P (about 5% of wild-type activity); L92Q (about 15% of wild-type activity); L92R (about 5% of wild-type activity); L92S (about 10% of wild-type activity); L92T (about 35% of wild-type activity); L92V (about 70% of wild-type activity); L92W (about 10% of wild-type activity); L92Y (about 5% of wild-type activity)
Subunits: tetramer (4 * 56000, His-tagged recombinant protein)
Molecular weight: 56000 Da (4 * 56000, His-tagged recombinant protein); 253000 Da (gel filtration)
pH optimum: 7.6
Temperature optimum: 50 °C
Crystal structure: docking of the productive transition states of hydantoin, DL-p-hydroxyphenylhydantoin, 1-p-hydroxyphenylhydantoin and dihydrouracil into the active site to simulate the mode of substrate binding. The substrate binding pocket accommodates substrates with small side chains better than those with large ones. The bulky side chains of Phe63, Leu92, Phe150 and Tyr153 are in close contact with the exocyclic substituent of D-p-hydroxyphenylhydantoin
Cloning: expression in Escherichia coli, His-tag
Purification: recombinant protein

Mei, Y.Z.; Wan, Y.M.; He, B.F.; Ying, H.J.; Ouyang, P.K. New gene cluster from the thermophile Bacillus fordii MH602 in the conversion of DL-5-substituted hydantoins to L-amino acids (2009), J. Microbiol. Biotechnol., 19, 1497-1505.
Organisms: Siminovitchia fordii
Protein: A1E351 (strain MH602)
Substrates and products: D-benzylhydantoin + H2O -> D-N-carbamoylphenylalanine
Function: physiological function (hydantoinase and L-carbamoylase are involved in the conversion of DL-5-substituted hydantoins to an N-carbamyl intermediate that is subsequently converted to L-alpha-amino acids)
Subunits: x * 52000, SDS-PAGE
Molecular weight: 52000 Da (x * 52000, SDS-PAGE)
Cloning: expression in Escherichia coli

Aranaz, I.; Acosta, N.; Heras, A. Encapsulation of an Agrobacterium radiobacter extract containing D-hydantoinase and D-carbamoylase activities into alginate-chitosan polyelectrolyte complexes. Preparation of the biocatalyst (2009), J. Mol. Catal. B, 58, 54-64.
Organisms: Agrobacterium tumefaciens
Substrates and products: DL-5-phenylhydantoin + H2O -> N-carbamoyl-D-phenylglycine
Application: synthesis (encapsulation of a crude cell extract from Agrobacterium radiobacter containing D-hydantoinase and D-carbamoylase activities into alginate-chitosan polyelectrolyte complexes with negligible leakage from the formed capsules. The most suitable biocatalysts are prepared using a chitosan with a medium molecular weight of 600 kDa and a degree of deacetylation of 0.9. For all of the preparation conditions under study, an encapsulation yield of around 60% was achieved and the enzymatic activity yields ranged from 30 to 80% for D-hydantoinase activity and from 40 to 128% for D-carbamoylase activity relative to the activities of the soluble extract. All of the biocatalysts are able to hydrolyze LD-hydroxyphenylhydantoin into p-hydroxyphenylglycine with yields ranging from 30 to 80%)